Reaction: diphosphate (MNXM11) + AMP (MNXM728294) + [tRNA(Ile2)]-lysidine34 (MNXM732097) + H2O (WATER) = L-lysine (MNXM1364268) + [tRNA(Ile2)]-cytidine34 (MNXM22233) + ATP (MNXM3)
Not balanced or not checked.
Compounds:
- diphosphate (MNXM11; chebi:33019), HO7P2, charge -3, SMILES [H]OP(=O)([O-])OP(=O)([O-])[O-]
- AMP (MNXM728294; chebi:456215), C10H12N5O7P, charge -2, SMILES NC1=NC=NC2=C1N=CN2[C@@H]1O[C@H](COP(=O)([O-])[O-])[C@@H](O)[C@H]1O
- [tRNA(Ile2)]-lysidine34 (MNXM732097; seedM:cpd20970), C25H42N5O21P3*2, charge 0, SMILES [*][C@@H]1O[C@H](COP(=O)(O)O[C@H]2[C@@H](O)[C@H](N3C=CC(=N)N/C3=N/CCCC[C@H](N)C(=O)O)O[C@@H]2COP(=O)(O)O[C@H]2[C@@H](O)[C@H]([*])O[C@@H]2COP(=O)(O)O)[C@@H](O)[C@H]1O
- H2O (WATER; mnx:WATER), H2O, charge 0, SMILES [H]O[H]
- L-lysine (MNXM1364268; chebi:32551), C6H15N2O2, charge 1, SMILES [NH3+]CCCC[C@H]([NH3+])C(=O)[O-]
- [tRNA(Ile2)]-cytidine34 (MNXM22233; keggC:C19722), C19H30N3O20P3*2, charge 0, SMILES [*][C@@H]1O[C@H](COP(=O)(O)O[C@H]2[C@@H](O)[C@H](N3C=CC(N)=NC3=O)O[C@@H]2COP(=O)(O)O[C@H]2[C@@H](O)[C@H]([*])O[C@@H]2COP(=O)(O)O)[C@@H](O)[C@H]1O
- ATP (MNXM3; chebi:30616), C10H12N5O13P3, charge -4, SMILES NC1=NC=NC2=C1N=CN2[C@@H]1O[C@H](COP(=O)([O-])OP(=O)([O-])OP(=O)([O-])[O-])[C@@H](O)[C@H]1O

The same reaction in each source database:
- ModelSEED: ATP + L-Lysine + [tRNA(Ile2)]-cytidine34 = H2O + PPi + AMP + [tRNA(Ile2)]-lysidine34

Names: L-lysine:[tRNA(Ile2)]-cytidine34 ligase (AMP-forming); R09597; tRNA(Ile)-lysidine synthetase
EC numbers: 6.3.4.19 (tRNA(Ile)-lysidine synthetase)
Source identifiers: ModelSEED rxn16439
MetaNetX MNXR173774
